Organism: Homo sapiens
Source: DisGeNet, disease

Members (6):
1. CRH, HSD17B4, POMC, TSC1, TSC2, UPB1

Category: Jackknife Seizures